References for The Aspartate Amino Transferase (AAT) Family (TC 9.A.70)

Mikłosz, A., B. Łukaszuk, M. Żendzian-Piotrowska, K. Kurek, and A. Chabowski. (2016). The Effects of AS160 Modulation on Fatty Acid Transporters Expression and Lipid Profile in L6 Myotubes. Cell Physiol Biochem 38: 267-282.
Zhou, S.L., R.E. Gordon, M. Bradbury, D. Stump, C.L. Kiang, and P.D. Berk. (1998). Ethanol up-regulates fatty acid uptake and plasma membrane expression and export of mitochondrial aspartate aminotransferase in HepG2 cells. Hepatology 27: 1064-1074.